N(6),N(6)-dimethyl-L-lysyl-[histone] (cpd42985) in ModelSEED biochemistry

Formed in:
- S-Adenosyl-L-methionine + N(6)-methyl-L-lysyl-[histone] <=> S-Adenosyl-homocysteine + H+ + N(6),N(6)-dimethyl-L-lysyl-[histone] (rxn49425)
Consumed in:
- S-Adenosyl-L-methionine + N(6),N(6)-dimethyl-L-lysyl-[histone] <=> S-Adenosyl-homocysteine + H+ + N(6),N(6),N(6)-trimethyl-L-lysyl-[histone] (rxn49437)